# Glucose-6-phosphate isomerase (PGI1, YBR196C, UniProt P12709); also called GPI, Phosphoglucose isomerase, PGI, Phosphohexose isomerase, PHI

Organism: Saccharomyces cerevisiae S288C
EC: 5.3.1.9, 5.1.3.-
Location: Cytoplasm
General function: Involved in glucose-6-phosphate isomerase activity
Specific function: D-glucose 6-phosphate = D-fructose 6- phosphate

## Reactions
Fructose 6-phosphate <=> Glucose 6-phosphate
Beta-D-Glucose 6-phosphate <=> Fructose 6-phosphate
Glucose 6-phosphate => β-D-fructofuranose 6-phosphate
Fructose 6-phosphate => Beta-D-Glucose 6-phosphate
Beta-D-Fructose 6-phosphate <=> Glucose 6-phosphate
aldehydo-D-glucose 6-phosphate <=> Beta-D-Glucose 6-phosphate
aldehydo-D-glucose 6-phosphate <=> Fructose 6-phosphate

## Pathways
Amino sugar and nucleotide sugar metabolism (PW002413); Fructose Metabolism (PW002390); Glycolysis I (PW002386); Starch and sucrose metabolism (PW002481); Amino sugar and nucleotide sugar metabolism (ec00520); Glycolysis / Gluconeogenesis (ec00010); Pentose phosphate pathway (ec00030); Starch and sucrose metabolism (ec00500)

## Metabolites
Fructose 6-phosphate; Beta-D-Glucose 6-phosphate; aldehydo-D-glucose 6-phosphate; Glucose 6-phosphate; Beta-D-Fructose 6-phosphate; β-D-fructofuranose 6-phosphate

## Gene Ontology
Function: isomerase activity; intramolecular oxidoreductase activity; intramolecular oxidoreductase activity, interconverting aldoses and ketoses; glucose-6-phosphate isomerase activity; catalytic activity
Process: glucose metabolic process; glucose catabolic process; glycolysis; gluconeogenesis; metabolic process; small molecule metabolic process; alcohol metabolic process; monosaccharide metabolic process; hexose metabolic process

## References
PMID 3072254, PMID 3071735, PMID 8346681, PMID 7813418, PMID 7975899, PMID 9298649, PMID 14562106, PMID 15665377, PMID 17287358, PMID 17563356, PMID 18407956